Organism: Homo sapiens

Regulation collected from pathway and interaction resources:
CCL2 (C-C motif chemokine 2) activates [this gene product] [CellCall, CellChatDB, CellPhoneDB, CellTalkDB, DIP, DLRP, Fantom5, Guide2Pharma, HINT, HPMR, HPRD, ICELLNET, InnateDB, KEGG, KEGG-MEDICUS, Kirouac2010, Ramilowski2015, SIGNOR, STRING, Wang, connectomeDB2020, iTALK, scConnect; PMID 10529171, 10770925, 12554737, 15207250, 9276730, 9287323, 9346309, 28389721, 10488147, 11470772, 8530354, 9115216, 9169459, 9312096, 9336350, 11310855, 15629146, 35570218, 7759884, 9837883, 22633458, 10699158, 20219869]
CCL7 (C-C motif chemokine 7) activates [this gene product] [CellCall, CellChatDB, CellPhoneDB, CellTalkDB, DIP, DLRP, Fantom5, Guide2Pharma, HINT, HPMR, HPRD, ICELLNET, InnateDB, KEGG, Ramilowski2015, Wang, connectomeDB2020, iTALK, scConnect; PMID 11264152, 12149192, 12554737, 15207250, 8530354, 9115216, 9195948, 9276730, 9346309, 9312096, 9336350, 7759884, 22633458, 10699158]
CCL13 (C-C motif chemokine 13) activates [this gene product] [CellCall, CellPhoneDB, CellTalkDB, DIP, DLRP, Fantom5, Guide2Pharma, HPMR, HPRD, ICELLNET, KEGG, Ramilowski2015, STRING, Wang, connectomeDB2020, iTALK, scConnect; PMID 11264152, 12149192, 12554737, 15207250, 8530354, 9115216, 9195948, 9276730, 9346309, 22633458, 10699158]
CCL8 (C-C motif chemokine 8) activates [this gene product] [CellCall, CellChatDB, CellPhoneDB, CellTalkDB, DIP, DLRP, Fantom5, Guide2Pharma, HPRD, ICELLNET, InnateDB, KEGG, Ramilowski2015, Wang, connectomeDB2020, iTALK, scConnect; PMID 11264152, 12149192, 12554737, 15207250, 8530354, 9115216, 9195948, 9276730, 9346309, 22633458, 10699158]
CCL11 (Eotaxin) activates [this gene product] [CellCall, CellTalkDB, Fantom5, Guide2Pharma, HPRD, ICELLNET, InnateDB, Ramilowski2015, Wang, connectomeDB2020, iTALK, scConnect; PMID 11264152, 12149192, 12554737, 15207250, 8530354, 9115216, 9195948, 9276730, 9346309, 22633458]
CCL26 (C-C motif chemokine 26) inhibits (majority of sources) or activates [this gene product] [CellCall, CellPhoneDB, CellTalkDB, Fantom5, Guide2Pharma, ICELLNET, InnateDB, Ramilowski2015, Wang, connectomeDB2020, iTALK, scConnect; PMID 15207250, 22633458, 12689946]
CCL16 (C-C motif chemokine 16) activates [this gene product] [CellCall, CellPhoneDB, CellTalkDB, DIP, Fantom5, Guide2Pharma, HPMR, HPRD, ICELLNET, InnateDB, Ramilowski2015, Wang, connectomeDB2020, iTALK, scConnect; PMID 11470772, 22633458]
DEFB103A (Beta-defensin 103) acts on [this gene product] [CellTalkDB, Fantom5, ICELLNET, InnateDB, Ramilowski2015, connectomeDB2020, iTALK, talklr; PMID 23390582, 20483750]
CCL24 (C-C motif chemokine 24) inhibits (majority of sources) or activates [this gene product] [CellCall, CellTalkDB, Fantom5, Guide2Pharma, Ramilowski2015, Wang, connectomeDB2020, iTALK, scConnect; PMID 15207250]
CCL3 (C-C motif chemokine 3) activates [this gene product] [SIGNOR, Wang; PMID 15075201]
CYTL1 (Cytokine-like protein 1) acts on [this gene product] [connectomeDB2020; PMID 27084102]
DEFB106A (Beta-defensin 106) acts on [this gene product] [CellTalkDB, Cellinker, ICELLNET, InnateDB, LRdb, connectomeDB2020; PMID 23938203]
DEFB4B (Defensin beta 4A) acts on [this gene product] [ICELLNET, InnateDB; PMID 20483750]
JAK2 (Tyrosine-protein kinase JAK2) activates [this gene product] [HPRD, PhosphoNetworks, PhosphoPoint, PhosphoSite, REACH, RLIMS-P, SIGNOR, Wang, iPTMnet, phosphoELM; PMID 9670957]
MMP2 (72 kDa type IV collagenase) acts on [this gene product] [CellTalkDB; PMID 30132565]
MSMP (Prostate-associated microseminoprotein) acts on [this gene product] [connectomeDB2020; PMID 28698550]
Signalling regulators without a cited paper, each activates [this gene product]: ASRGL1, ATF7IP, NAT10, PDLIM3, SCYL1 [KEGG]; CCL1, CCL14, CCL15, CCL17, CCL18, CCL19, CCL20, CCL21, CCL22, CCL23, CCL25, CCL28, CCL3L1, CCL4, CCL4L1, CCL5, CD40LG, CRP, CX3CL1, CXCL1, CXCL10, CXCL11, CXCL12, CXCL13, CXCL14, CXCL16, CXCL2, CXCL3, CXCL5, CXCL6, CXCL8, CXCL9, GRK1, GRK2, GRK3, GRK4, GRK5, GRK6, GRK7, HERPUD2, IL18RAP, PF4, PF4V1, PPBP, XCL1, XCL2 [Wang]; CCL27 [CellCall, CellChatDB, KEGG, Wang]
CEBPA (CCAAT/enhancer-binding protein alpha) induces transcription of [this gene product] [ExTRI, NTNU.Curated, RegNetwork, TRED, DoRothEA confidence D; PMID 18363963]
FOXM1 (Forkhead box protein M1) induces transcription of [this gene product] [ExTRI, GEREDB, NTNU.Curated; PMID 20837707]
FOXP3 (Forkhead box protein P3) regulates transcription of [this gene product] [HTRIdb; PMID 20554955]
NFKB1 (Nuclear factor NF-kappa-B p105 subunit) induces transcription of [this gene product] [TRRUST, DoRothEA confidence D; PMID 19156404]
RELA (Transcription factor p65) induces transcription of [this gene product] [TRRUST, DoRothEA confidence D; PMID 19156404]
hsa-miR-125a targets the mRNA of [this gene product] [miRTarBase; PMID 35401562]
Small molecules without a cited paper, each acts on [this gene product]: 449171 [CancerDrugsDB]
Phosphorylation at Tyr139 by JAK2 [HPRD, KEA, PhosphoNetworks, PhosphoSite, REACH, RLIMS-P, SIGNOR, phosphoELM; PMID 9670957]
Binding partners, no direction known: CCR5 [HPRD, InnateDB; PMID 11350939, 16467191, 19758998]

Intercellular roles and location: adhesion, cell adhesion, cell surface, extracellular, intracellular, plasma membrane, plasma membrane transmembrane, receptor, transmembrane

Target: CCR2
Identifier: P41597
Protein name: C-C chemokine receptor type 2